Organism: Plasmodium falciparum 3D7
Source: Malaria Parasite Metabolic Pathways (MPMP)

Proteins in the map:
- BCS1: PF3D7_0603200 (mitochondrial chaperone BCS1, putative)
- Cyt1: PF3D7_1311700 (cytochrome c, putative); PF3D7_1404100 (cytochrome c, putative); PF3D7_1462700 (cytochrome c1, heme protein, mitochondrial, putative, CYTC1)
- cytochrome b-c1 complex subunit 6, putative (EC 1.10.2.2): PF3D7_1426900
- cytochrome b-c1 complex subunit 7, putative (EC 1.10.2.2): PF3D7_1012300
- cytochrome b-c1 complex subunit Rieske, putative (EC 1.10.2.2): PF3D7_1439400
- MIP (EC 3.4.24.59): PF3D7_1337000 (mitochondrial intermediate peptidase, putative)
- MPP (EC 3.4.24.64): PF3D7_0523100 (cytochrome b-c1 complex subunit 2, putative); PF3D7_0933600 (cytochrome b-c1 complex subunit 1, putative)

Pathway name: Topogenesis of the Rieske FeS protein

Category: Physiology > Mitochondrial functions
